nfil3-6 (ZFIN:ZDB-GENE-040704-63)
GO-CAM causal activity model. Organism: Danio rerio.

Annotated activities:
- nfil3-6 acts causally upstream of or within circadian regulation of gene expression [direct assay: PMID 24423866]
- nfil3-6 acts causally upstream of or within regulation of DNA-templated transcription [direct assay: PMID 24423866]